Response to iron deficiency

Organism: Oryza sativa
Source: Plant Reactome R-OSA-9025714

Part of: Inorganic nutrients metabolism
Child pathways:
- Mugineic acid biosynthesis (followed by: Iron uptake and transport in root vascular system)
- Iron uptake and transport in root vascular system

Members (sub-pathways included) (33): DMAS1, IDEF1, IRT1, IRT2, LOC4330161, LOC4332187, LOC4332607, LOC4333669, LOC4343589, LOC4344361, LOC9268232, METK3, NAS2, NAS3, NRAMP1, Os01g0207300, Os02T0649900, Os02T0650300, Os02g0306401, Os03T0237100, Os03T0307200, Os03T0667500, Os05g0426200, Os07T0559400, Os07T0689600, Os07g0559400, Os11g0134900, Os11g0135000, SAM1, SAM2, YSL15, YSL16, YSL2